A KEGG ortholog group

[Reactions catalysed]
* L-threo-3-Methylaspartate <=> Mesaconate + Ammonia (R03696)

[Pathways]
* Glyoxylate and dicarboxylate metabolism (map00630)
* C5-Branched dibasic acid metabolism (map00660)
* Metabolic pathways (map01100)
* Microbial metabolism in diverse environments (map01120)
* Carbon metabolism (map01200)

[Modules]
* Methylaspartate cycle (M00740)

[Functional classification]
* Enzymes > 4. Lyases > 4.3  Carbon-nitrogen lyases > 4.3.1  Ammonia-lyases > 4.3.1.2  this ortholog

This ortholog is methylaspartate ammonia-lyase.
KEGG ortholog K04835
Symbol: mal
EC: 4.3.1.2

[Cross-references]
* COG: COG3799
* GO: 0050096

[References]
* Khomyakova M et al. A methylaspartate cycle in haloarchaea. Science 331:334-7 (2011) doi:10.1126/science.1196544
* Raj H et al. Characterization of a thermostable methylaspartate ammonia lyase from Carboxydothermus hydrogenoformans. Appl Microbiol Biotechnol 94:385-97 (2012) doi:10.1007/s00253-011-3615-6
